MNXR134735: reaction in the MetaNetX namespace

Reaction: mithramycin = Premithramycin B
Not balanced or not checked.
Compounds:
- mithramycin (MNXM12269; chebi:31856), C52H76O24, charge 0, SMILES CO[C@H](C(=O)[C@@H](O)[C@@H](C)O)[C@@H]1CC2=C(C(=O)[C@H]1O[C@H]1C[C@@H](O[C@H]3C[C@@H](O[C@H]4C[C@](C)(O)[C@H](O)[C@@H](C)O4)[C@@H](O)[C@@H](C)O3)[C@H](O)[C@@H](C)O1)C(O)=C1C(=C2)C=C(O[C@H]2C[C@@H](O[C@H]3C[C@@H](O)[C@H](O)[C@@H](C)O3)[C@H](O)[C@@H](C)O2)C(C)=C1O
- Premithramycin B (MNXM1372565; seedM:cpd09141), C53H71O24, charge -1, SMILES CO[C@@H]1C(=O)C(C(C)=O)=C([O-])[C@@]2(O[C@H]3C[C@@H](O[C@H]4C[C@@H](O[C@H]5C[C@](C)(O)[C@H](O)[C@@H](C)O5)[C@@H](O)[C@@H](C)O4)[C@H](O)[C@@H](C)O3)C(=O)C3=C(C=C4C=C(O[C@H]5C[C@@H](O[C@H]6C[C@@H](O)[C@H](O)[C@@H](C)O6)[C@H](O)[C@@H](C)O5)C(C)=C(O)C4=C3O)C[C@@H]12

The same reaction in each source database:
- ModelSEED rxn04553: Premithramycin B = Mithramycin
